Genes mapping to KEGG pathway for phosphatidylinositol signaling system
Transcriptomic Analysis in a Drosophila Model Identifies Previously Implicated and Novel Pathways in the Therapeutic Mechanism in Neuropsychiatric Disorders. Priyanka Singh, et al. Front Neurosci. 2011;5:161. PMC3071501, F8

Genes mapping to KEGG pathway for phosphatidylinositol signaling system. Pink boxes represent upregulated genes in AED untreated flies. These genes are IP3K2 (Inositol 1,4,5-triphosphate kinase 2), Ipk1 (CG30295 gene product from transcript CG30295-RB), Ipp (Inositol polyphosphate 1-phosphatase), and PIP5K59B (CG3682 gene product from transcript CG3682-RA). Green boxes represent other members in the pathway database for Drosophila melanogaster.

Candidate Drosophila melanogaster genes, from OCR of the figure and alias matching: Pten, pi, pop, flc, La, alt, pl
